Text mining of the figure suggests these Homo sapiens genes: PIK3CA, PIK3CB, PIK3CD, PIK3CG, PIK3R3, PIK3R4, PIK3R5, PIK3R6, PIK3R1, PIK3R2, AKT1, AKT2, AKT3, HMOX1, GABPA, NFE2L2, NQO1

Caption: A proposed signaling pathway involved in triptolide against oxidative stress (OS) in ARPE-19 cells. The schematic diagram shows that TP induces Nrf2-mediated cytoprotective protein via activation of the PI3K/Akt signaling pathway, which protects against OS of ARPE-19 cells. Green arrows indicate stimulation, and red bars indicate inhibition
Paper: Protective effects of triptolide against oxidative stress in retinal pigment epithelium cells via the PI3K/AKT/Nrf2 pathway: a network pharmacological method and experimental validation. Fuying Pan, et al. Aging (Albany NY). 2024 Feb 28;16(4). PMC10929812, F6
Pathway figure: Proposed signaling pathway involved in triptolide against oxidative stress (OS) in ARPE-19 cells
